STK24 (serine/threonine kinase 24)
Homo sapiens, PhosphoSitePlus kinase-substrate dataset

Notation: residue and position, then seven residues on each side, with modifiable residues in lower case

Substrates (10):
- PPP1R14C (protein phosphatase 1 regulatory inhibitor subunit 14C): T73 RHQQGKVtVkYDRKE in PP1_inhibitor (in vitro)
- PRKAA1 (protein kinase AMP-activated catalytic subunit alpha 1): T183 sDGEFLRtsCGsPNy in Pkinase (in vitro)
- PRKAA2 (protein kinase AMP-activated catalytic subunit alpha 2): T172 sDGEFLRtsCGsPNy in Pkinase (in vivo and in vitro)
- RAB8A (RAB8A, member RAS oncogene family): T72 AGQERFRtITTAyyR in Ras (in vitro)
- SIK1 (salt inducible kinase 1): T182 kSGEPLStWCGSPPY in Pkinase (in vitro)
- SIK2 (salt inducible kinase 2): T175 kSGELLAtWCGSPPY in Pkinase (in vitro)
- SIK3 (SIK family kinase 3): T221 TPGQLLKtWCGSPPY in Pkinase (in vivo and in vitro)
- STK24 (serine/threonine kinase 24): T190 DtQIkRNtFVGtPFW in Pkinase (in vivo and in vitro)
- STK38L (serine/threonine kinase 38 like): T442 DWVFLNytyKRFEGL in Pkinase_C (in vivo and in vitro)
- TAOK1 (TAO kinase 1): T440 RNREHFAtIRtAsLV (in vivo)
